Xenobiotics
Signed pathway graph from Reactome. Organism: Homo sapiens.
Genes (10): CYP1A1, CYP2A13, CYP2A6, CYP2B6, CYP2C18, CYP2C19, CYP2C9, CYP2D6, CYP2F1, CYP3A5

H+ activates or gives rise to (+) Aflatoxin B1exo-8,9-epoxide-GSH; Ethylene oxide; H2O; TPN; 7-Hydroxycoumarin
O2 activates or gives rise to (+) Aflatoxin B1exo-8,9-epoxide-GSH; Ethylene oxide; H2O; TPN; 7-Hydroxycoumarin
TPNH activates or gives rise to (+) Aflatoxin B1exo-8,9-epoxide-GSH; Ethylene oxide; H2O; TPN; 7-Hydroxycoumarin
Aflatoxin B1 activates or gives rise to (+) H2O; TPN; Aflatoxin B1exo-8,9-epoxide-GSH
Ethylene activates or gives rise to (+) H2O; TPN; Ethylene oxide
Rattex activates or gives rise to (+) H2O; TPN; 7-Hydroxycoumarin
CYTOXAN (TN) activates or gives rise to (+) H2O; TPN
Loperamide activates or gives rise to (+) TPN; H2O
Skatole activates or gives rise to (+) TPN; H2O
TAXOL (TN) activates or gives rise to (+) H2O; TPN
testosterone activates or gives rise to (+) TPN; H2O
CYP1A1 activates or gives rise to (+) Ethylene oxide
CYP2A13 activates or gives rise to (+) 7-Hydroxycoumarin
CYP2A6 activates or gives rise to (+) TPN
CYP2B6 activates or gives rise to (+) TPN
CYP2C18 activates or gives rise to (+) TPN
CYP2C19 activates or gives rise to (+) H2O
CYP2C9 activates or gives rise to (+) TPN
CYP3A5 activates or gives rise to (+) Aflatoxin B1exo-8,9-epoxide-GSH
UniProt:P10635 CYP2D6 activates or gives rise to (+) TPN
UniProt:P24903 CYP2F1 activates or gives rise to (+) H2O